Published model iPP668: Galactose metabolism
Organism: an organism that the file does not name
1 reaction.
The model file names no subsystems; reactions are grouped by the subsystem or pathway that their identifiers have in BiGG, VMH, KEGG or MetaCyc, so a group may be only a fragment of its pathway.

1. GALU
   g1p + h + utp ⇌ ppi + udpg  (cytoplasm)